A mathematical model

Component soma_compartment
  values: V_s = -64 mV, V_Na = 55 mV, g_Na_s = 3.2 mS per cm2, g_K_DR_s = 3.2 mS per cm2, g_Ca_T = 1.5 mS per cm2, g_K_Ca = 1.2 mS per cm2, g_A = 2 mS per cm2, g_h = 0.1 mS per cm2, Ca = 0 mM, k_Ca = 1 per second, K_Ca = 0.4 uM, V_h = -30 mV, beta = 0.104 mMcm2 per uAs, I_APP = -6.7 uA per cm2
  I_Na_s = g_Na_s * h * (V_s - V_Na) * m_infinity^3
  I_K_DR_s = g_K_DR_s * (V_s - V_K) * n^2
  I_Ca_T = g_Ca_T * h_T * (V_s - V_Ca) * m_T^2
  I_K_Ca = g_K_Ca * Ca^4 / (Ca^4 + K_Ca^4) * (V_s - V_K)
  I_A = g_A * b * (V_s - V_K) * a^4
  I_h = g_h * m_h * (V_s - V_h)
  d(V_s)/dtime = (I_APP - I_Na_s - I_Ca_T - I_K_DR_s - I_K_Ca - I_A - I_h - g_c / p * (V_s - V_D)) / C_m
  d(Ca)/dtime = -(beta * I_Ca_T + k_Ca * Ca)
Component dendritic_compartment
  values: V_D = -77 mV, Na = 5.09 mM, K_p = 15 mM, R_pump = 18 uA per cm2, Na_eq = 8 mM, alpha = 0.173 mMcm2 per uAs, g_NMDA = 25 mS per cm2, g_Na_NMDA = 5 mS per cm2, g_L = 0.18 mS per cm2, Mg_o = 1.4 mM, K_Mg = 10 mM, q = 12.5 mV, V_NMDA = 0 mV, V_L = -50 mV, g_Ca_L = 0.19 mS per cm2, g_K_DR_D = 0.14 mS per cm2
  I_K_DR_D = g_K_DR_D * (V_D - V_K) * n^2
  phi_Na = Na^3 / (Na^3 + K_p^3)
  phi_Na_eq = Na_eq^3 / (Na_eq^3 + K_p^3)
  I_pump = R_pump * (phi_Na - phi_Na_eq)
  I_L = g_L * (V_D - V_L)
  I_NMDA = g_NMDA / (1 + Mg_o / K_Mg * exp((-V_D) / q)) * (V_D - V_NMDA)
  I_Na_NMDA = g_Na_NMDA / (1 + Mg_o / K_Mg * exp((-V_D) / q)) * (V_D - V_Na)
  I_D = I_NMDA + I_pump + I_L
  I_Ca_L = g_Ca_L * (V_D - V_Ca) * m_L^2
  d(V_D)/dtime = (-I_Ca_L - I_K_DR_D - I_NMDA - I_pump - I_L - g_c / (1 - p) * (V_s - V_D)) / C_m
  d(Na)/dtime = alpha * (-I_Na_NMDA - I_pump * 3)
Component general_variables
  values: C_m = 1 uF per cm2, g_c = 0.1 mS per cm2, p = 0.5, V_Ca = 120 mV, V_K = -85 mV
Component gating_variables
  values: n = 0.002, h = 1, m_T = 0.1, m_L = 0.1, m_h = 0.1, a = 0.1, b = 0.1, h_T = 0.1
  m_infinity = 1 / (1 + exp((-(V_s + 35)) / 6.2))
  n_infinity = 1 / (1 + exp((-(V_s + 31)) / 5.3))
  h_infinity = 1 / (1 + exp((V_s + 30) / 8.3))
  m_T_infinity = 1 / (1 + exp((-(V_s + 55)) / 7))
  h_T_infinity = 1 / (1 + exp((V_s + 81) / 11))
  a_infinity = 1 / (1 + exp((-(V_s + 60)) / 10))
  b_infinity = 1 / (1 + exp((V_s + 70) / 5.7))
  m_h_infinity = 1 / (1 + exp((V_s + 80) / 8))
  m_L_infinity = 1 / (1 + exp((-(V_D + 20)) / 5.3))
  tau_h = 0.4 * (1 + 2 / (1 + exp((V_s + 25) / 5)))
  tau_n = 0.8 * (1 + 2 / (1 + exp((V_s + 25) / 10))) / (1 + exp((-(V_s + 70)) / 10))
  tau_m_L = 0.4 / (5 * exp((-(V_D + 11)) / 8.3) + (-(V_D + 11)) / 8.3 / (exp((-(V_D + 11)) / 8.3) - 1))
  tau_m_T = 1
  tau_h_T = 10
  tau_a = 0.5
  tau_b = 10
  tau_m_h = 190
  d(h)/dtime = (h_infinity - h) / tau_h
  d(n)/dtime = (n_infinity - n) / tau_n
  d(m_T)/dtime = (m_T_infinity - m_T) / tau_m_T
  d(m_L)/dtime = (m_L_infinity - m_L) / tau_m_L
  d(m_h)/dtime = (m_h_infinity - m_h) / tau_m_h
  d(a)/dtime = (a_infinity - a) / tau_a
  d(b)/dtime = (b_infinity - b) / tau_b
  d(h_T)/dtime = (h_T_infinity - h_T) / tau_h_T

This is Modeling N-methyl-D-aspartate-induced bursting in dopamine neurons (CellML model).

Publication: PMID 9053795

This is the more elaborate model based on the equations in the the appendix of the paper. The CellML model runs in both COR and OpenCell and the units are consistent, however it is unable to recreate the figures in the published paper.
ABSTRACT: Burst firing of dopaminergic neurons of the substantia nigra pars compacta can be induced in vitro by the glutamate agonist N-methyl-D-aspartate. It has been suggested that the interburst hyperpolarization is due to Na+ extrusion by a ouabain-sensitive pump (Johnson et al. (1992) Science 258, 665-667). We formulate and explore a theoretical model, with a minimal number of currents, for this novel mechanism of burst generation. This minimal model is further developed into a more elaborate model based on observations of additional currents and hypotheses about their spatial distribution in dopaminergic neurons (Hounsgaard (1992) Neuroscience 50, 513-518; Llinas et al. (1984) Brain Res. 294, 127-132). Using the minimal model, we confirm that interaction between the regenerative, inward N-methyl-D-aspartate-mediated current and the outward Na(+)-pump current is sufficient to generate the slow oscillation (approximately 0.5 Hz) underlying the burst. The negative-slope region of the N-methyl-D-aspartate channel's current-voltage relation is indispensable for this slow rhythm generation. The time-scale of Na(+)-handling determines the burst's slow frequency. Moreover, we show that, given the constraints of sodium handling, such bursting is best explained mechanistically by using at least two spatial, cable-like compartments: a soma where action potentials are produced and a dendritic compartment where the slow rhythm is generated. Our result is consistent with recent experimental evidence that burst generation originates in distal dendrites (Seutin et al. (1994) Neuroscience 58, 201-206). Responses of the model to a number of electrophysiological and pharmacological stimuli are consistent with known responses observed under similar conditions. These include the persistence of the slow rhythm when the tetrodotoxin-sensitive Na+ channel is blocked and when the soma is voltage-clamped at -60 mV. Using our more elaborate model, we account for details of the observed frequency adaptation in N-methyl-D-aspartate-induced bursting, the origin of multiple spiking and bursting mechanisms, and the interaction between two different bursting mechanisms. Besides reproducing several well established firing patterns, this model also suggests that new firing modes, not yet recorded, might also occur in dopaminergic neurons. This model provides mechanistic insights and explanations into the origin of a variety of experimentally observed membrane potential firing patterns in dopaminergic neurons, including N-methyl-D-aspartate-induced bursting and its dendritic origin. Such a model, capable of reproducing a number of realistic behaviors of dopaminergic neurons, could be useful in further studies of the basal ganglia-thalamocortical motor circuit. It may also shed light on bursting that involves N-methyl-D-aspartate channel activity in other neuron types.
The original paper reference is cited below.
Modeling N-methyl-D-aspartate-induced bursting in dopamine neurons, Y.X. Li, R. Bertram, and J. Rinzel, 1996, Neuroscience, 71, 397-410. PubMed ID: 9053795